RPP40: pathway-derived functional interactions
Reactome functional interaction network. Organism: Homo sapiens.

RPP40 is acted on by [activation, same complex, shared input] CSNK1D, CSNK1E.
RPP40 is acted on by [activation] BUD23.
RPP40 is acted on by [catalysis, same complex, shared input] NOB1.
RPP40 is functionally linked, without direction, to [same complex] BYSL, FAU, LTV1, PNO1, POP1, POP4, POP5, POP7, RIOK1, RIOK2, RPP14, RPP21, RPP25, RPP30, RPP38, RPS10, RPS11, RPS12, RPS13, RPS14, RPS15, RPS15A, RPS16, RPS17, RPS18, RPS19, RPS2, RPS20, RPS21, RPS23, RPS24, RPS25, RPS26, RPS27, RPS27A, RPS28, RPS29, RPS3, RPS3A, RPS4X, RPS4Y1, RPS5, RPS6, RPS7, RPS8, RPS9, RPSA, TSR1.
RPP40 is functionally linked, without direction, to [shared input] RIOK3.